Pathway: lipid IV(A) biosynthesis
Organism: Citrifermentans bemidjiense (strain ATCC BAA-1014 / DSM 16622 / JCM 12645 / Bem) (Geobacter bemidjiensis)

Class: Glycolipid biosynthesis

Sub-pathway: lipid IV(A) from (3R)-3-hydroxytetradecanoyl-[acyl-carrier-protein] and UDP-N-acetyl-alpha-D-glucosamine
Step 2 of 6: UDP-3-O-acyl-N-acetylglucosamine deacetylase, gene lpxC (Gbem_0901), UniProt B5EFL8, EC 3.5.1.108
  a UDP-3-O-[(3R)-3-hydroxyacyl]-N-acetyl-alpha-D-glucosamine + H2O = a UDP-3-O-[(3R)-3-hydroxyacyl]-alpha-D-glucosamine + acetate [RHEA:67816]
  Cofactors: Zn(2+)
  Evidence for the pathway: by sequence model
